A microbial biotransformation rule
Aerobic Likelihood: Likely
EAWAG-BBD Reaction(s):
- p-Benzoquinone (O=C1C=CC(=O)C=C1) + NADPH + H+ => Hydroquinone (Oc1ccc(O)cc1) + NADP+; catalysed by p-benzoquinone reductase (EC 1.6.5.6); reference: Spain JC, Gibson DT. Appl Environ Microbiol (1991) 57(3): 812-9.
- 2-Hydroxy-1,4-benzoquinone (OC1=CC(=O)C=CC1=O) + NADH + H+ => 1,2,4-Benzenetriol (Oc1ccc(O)c(O)c1) + NAD+; catalysed by hydroxybenzoquinone reductase (EC 1.6.5.7); reference: Zaborina O, Daubaras DL, Zago A, Xun L, Saido K, Klem T, Nikolic D, Chakrabarty AM. J Bacteriol (1998) 180(17): 4667-75.
- 2-Hydroxy-5-methylquinone (CC1=CC(=O)C(O)=CC1=O) + NADH + H+ => 2,4,5-Trihydroxytoluene (Cc1cc(O)c(O)cc1O) + NAD+; catalysed by 2-hydroxy-5-methylquinone reductase (EC 1.1.1.-); reference: Johnson GR, Jain RK, Spain JC. J Bacteriol (2002) 184(15): 4219-32.
Enzymes whose known reactions match this rule in silico (enviLink):  (EC 1.1.1.-); p-benzoquinone reductase (NADPH) (EC 1.6.5.6); 2-hydroxy-1,4-benzoquinone reductase (EC 1.6.5.7).

Rule bt0107: 1,4-Benzoquinone derivative -> 1,4-Dihydroxybenzenoid.